Drgx (MGI:MGI:2148204)
Organism: Mus musculus
Type: Gene Ontology causal activity model

Annotated activities:
- Drgx has DNA binding [direct assay: PMID 14985445]
- Drgx has DNA-binding transcription factor activity [author statement supported by traceable reference: PMID 11498051]
- Drgx acts causally upstream of or within axon guidance (occurs in ventral posterior thalamic group) [mutant phenotype: PMID 12917357]
- Drgx acts causally upstream of or within neuron differentiation (occurs in dorsal root ganglion; results in acquisition of features of peptidergic neuron) [mutant phenotype: PMID 16978876]
- Drgx acts causally upstream of or within trigeminal nerve development (results in development of secondary somatosensory cortex) [mutant phenotype: PMID 12917357]
- Drgx acts causally upstream of or within nervous system development [mutant phenotype: PMID 11498051]
- Drgx acts causally upstream of or within sensory perception of mechanical stimulus [mutant phenotype: PMID 11498051]
- Drgx acts causally upstream of or within detection of temperature stimulus [mutant phenotype: PMID 11498051]
- Drgx acts causally upstream of or within trigeminal nerve development (results in development of barrel cortex) [mutant phenotype: PMID 12917357]
- Drgx acts causally upstream of or within dorsal spinal cord development (results in development of dorsal root ganglion) [mutant phenotype: PMID 16978876]
- Drgx acts causally upstream of or within axonogenesis [mutant phenotype: PMID 11498051]
- Drgx acts causally upstream of or within neuron migration (occurs in dorsal grey horn; results in movement of neuron) [mutant phenotype: PMID 15229182]
- Drgx acts causally upstream of or within trigeminal nerve development (results in development of ventral posterior thalamic group) [mutant phenotype: PMID 12917357]
- Drgx acts causally upstream of or within detection of chemical stimulus [mutant phenotype: PMID 11498051]
- Drgx acts causally upstream of or within axon guidance (occurs in barrel cortex) [mutant phenotype: PMID 12917357]
- Drgx acts causally upstream of or within axon guidance (occurs in secondary somatosensory cortex) [mutant phenotype: PMID 12917357]